Antagonism, Androgen receptor leads to Impaired, blood testis barrier
Key event relationship 3617, AOP-Wiki
Upstream event: Antagonism, Androgen receptor
Downstream event: Impaired, blood testis barrier

Part of:
- Emerging OPFRS reproductive outcome pathway (AOP 595)